MNXR151100: carboxypeptidase C

Reaction: a proteinogenic amino acid + C-terminal proteinogenic amino-acid residue = a carboxypeptidase C substrate + H2O
Not balanced or not checked.
EC numbers: 3.4.16.5 (carboxypeptidase C)

The same reaction in each source database:
- MetaCyc 3.4.16.5-RXN: a carboxypeptidase C substrate + H2O => a peptide + a proteinogenic amino acid
